GLMN: innate immunity interactions
Curated in InnateDB. Organism: Homo sapiens.

CUL7 interacts with GLMN (physical association). anti tag coimmunoprecipitation, epithelial cell, cervical cancer cell line, PMID 12904573
Complex of 22 interactors (physical association). anti tag coimmunoprecipitation, epithelial cell, embryonic kidney cell line, PMID 21903422